6-(7-nitro-2,1,3-benzoxadiazol-4-ylthio) hexanol: a promising new anticancer compound
6-(7-nitro-2,1,3-benzoxadiazol-4-ylthio) hexanol: a promising new anticancer compound. Huan-huan Sha, et al. Biosci Rep. 2018 Feb 28;38(1):BSR20171440. PMC5809612, F2

NBDHEX causes the dissociation of both the GSTP1-1–TRAF2 and the GSTP1-1–JNK complexes and triggers the activation of the MAPK signaling pathway. It induces apoptosis and cell cycle arrest via the phospho-activation of JNK and p38 and their downstream targets including c-Jun, ATF2, and p53. Besides, JNK can participate in impairing autophagy. In addition, the possibility that NBDHEX directly activates p38 through the imbalance of the intracellular redox state cannot be excluded, in which case, cells died by necrosis.
